toluene methyl-monooxygenase electron transfer component
KEGG ortholog K15758
Symbol: xylA
EC: 1.18.1.3

[Reactions catalysed]
Benzyl alcohol + 2 Oxidized ferredoxin + H2O <=> Toluene + Oxygen + 2 Reduced ferredoxin + 2 H+ (R02550)
p-Xylene + Oxygen + 2 Reduced ferredoxin + 2 H+ <=> 4-Methylbenzyl alcohol + 2 Oxidized ferredoxin + H2O (R05288)
o-Xylene + Oxygen + 2 Reduced ferredoxin + 2 H+ <=> 2-Methylbenzyl alcohol + 2 Oxidized ferredoxin + H2O (R05442)
m-Xylene + Oxygen + 2 Reduced ferredoxin + 2 H+ <=> 3-Methylbenzyl alcohol + 2 Oxidized ferredoxin + H2O (R05443)

[Pathways]
Xylene degradation (map00622)
Toluene degradation (map00623)
Metabolic pathways (map01100)
Microbial metabolism in diverse environments (map01120)
Degradation of aromatic compounds (map01220)

[Modules]
Xylene degradation, xylene => methylbenzoate (M00537)

[Functional classification]
Enzymes > 1. Oxidoreductases > 1.18  Acting on iron-sulfur proteins as donors > 1.18.1  With NAD+ or NADP+ as acceptor > 1.18.1.3  ferredoxin---NAD+ reductase

[Cross-references]
GO: 0018639

[References]
Suzuki M et al. Primary structure of xylene monooxygenase: similarities to and differences from the alkane hydroxylation system. J Bacteriol 173:1690-5 (1991) PMID:1999388
